polyoxyethylene 40 stearate
Homo sapiens, Comparative Toxicogenomics Database, MeSH C526284

Effects on cell and tissue processes:
- [epigallocatechin gallate affects regulation of cellular metabolic process] which results in increased abundance of polyoxyethylene 40 stearate, in HT29 Cells (PMID 32512070)
